Biological and biochemical pathways linked with EphA2
Differential Regulation of EphA2 in Normal and Malignant Cells. Jennifer Walker-Daniels, et al. Am J Pathol. 2003 Apr;162(4):1037-1042. PMC1851246, F1

Biological and biochemical pathways linked with EphA2. Shown is a synthesis of the reported protein interactions and cellular consequences of EphA2 signaling. The solid lines denote areas of known positive regulation, whereas dotted lines represent a negative regulatory event. Dashed lines indicate situations where it is presently unresolved whether this pathway represents a positive or negative regulatory event.

Automatic matches of the figure's words to Homo sapiens gene names (unchecked): GRB2, MAPK1, EPHA2, CBL, MAPK3
